Butanoate metabolism in Xylella fastidiosa
Subsystem of Oliveira2022 - GSM Model of the Xylella fastidiosa’s_iMS508 (BioModels MODEL2205020002), a genome-scale metabolic model of Xylella fastidiosa. It holds 2 reactions and 3 genes.

reaction | equation | compartment | EC | gene rule | PMID
R03026__cytop: (S)-3-Hydroxybutanoyl-CoA<=>Crotonoyl-CoA+H2O | (S)-3-Hydroxybutanoyl-CoA <-> H2O + Crotonoyl-CoA | cytoplasmic | 4.2.1.17 | B9J09_RS09120 | -
R00226__cytop: 2Pyruvate=>(S)-2-Acetolactate+CO2 | 2 Pyruvate -> (S)-2-Acetolactate + CO2 | cytoplasmic | 2.2.1.6 | B9J09_RS06070 and B9J09_RS06065 | -